Category: FHIP
Organism: Homo sapiens
Source: UniProt family, family

Members (4):
FHIP1A, FHIP1B, FHIP2A, FHIP2B